Secondary metabolite biosynthesis in Aspergillus niger (strain CBS 101883 / CECT 20581 / IBT 22031) (Aspergillus lacticoffeatus)

Class: Secondary metabolite biosynthesis

Member: Malformin synthetase mlfA, gene mlfA, UniProt A0A319A6V2, EC 6.3.2.-
  Function: Nonribosomal peptide synthetase; part of the gene cluster that mediates the biosynthesis of malformins, cyclic pentapeptides with a disulfide bond between 2 consecutive cysteins, that show potential anti-tumor as well as antimalarial and antitrypanosomal properties (PubMed:30560908). The nonribosomal peptide synthetase mlfA is responsible of the formation of the cyclic pentapeptide (Probable). The malformin biosynthesis clusters in malformin-producing fungi also contain enzymes involved in the formation of the disulfide bond between the two consecutive cysteins within malformins, in addition to additional tailoring enzymes such as methyltransferases or oxidoreductases. They are also composed of up to 4 major facilitator superfamily transporters, and transcription factors probably involved in the regulation of the expression of those clusters (Probable).
  Evidence for the pathway: curator inference (PMID:30560908)
